Glycine, Serine, and Threonine Metabolism in Homo sapiens
Subsystem of iAT_PLT_636, a genome-scale metabolic model of Homo sapiens. It holds 5 reactions and 8 genes.

1. Glycine hydroxymethyltransferase, reversible, EC 2.1.2.1
   L-Serine + 5,6,7,8-Tetrahydrofolate <=> Glycine + H2O + 5,10-Methylenetetrahydrofolate  (cytosol)
   Genes: SHMT1

2. Dimethylglycine dehydrogenase, mitochondrial
   N,N-Dimethylglycine + FAD + H2O => FADH2 + Formaldehyde + Sarcosine  (mitochondria)
   Genes: DMGDH

3. Aldose reductase, EC 1.2.1.19, 1.2.1.49, 1.2.1.23
   H2O + Methylglyoxal + NADP+ => 2 H+ + NADPH + Pyruvate  (cytosol)
   Genes: AKR1B1

4. 5 aminolevulinate synthase, EC 2.3.1.37
   Glycine + H+ + Succinyl-CoA => 5-Amino-4-oxopentanoate + CO2 + CoA  (mitochondria)
   Genes: GCAT or ALAS1 or ALAS2

5. Betaine-homocysteine S-methyltransferase, EC 2.1.1.5
   Glycine betaine + L-Homocysteine => N,N-Dimethylglycine + L-Methionine  (cytosol)
   Genes: BHMT or BHMT2